Phosphatidylcholine:ceramide cholinephosphotransferase 4 (gene SLS4, UniProt B3A0M2, HMDBP12088); also called TbSLS4, Ethanolamine-phosphorylceramide synthase, Sphingomyelin synthase, EPC synthase, SM synthase

Organism: Trypanosoma brucei brucei
EC: 2.7.8.-, 2.7.8.27
Specific function: Bidirectional lipid cholinephosphotransferase capable of converting inositol phosphorylceramide (IPC) to sphingomyelin (SM) and diacylglycerol (DAG) and vice versa. Direction is dependent on the relative concentrations of DAG and ceramide as phosphocholine acceptors. Directly and specifically recognizes the choline head group on the substrate. Also requires two fatty chains on the choline-P donor molecule in order to be recognized efficiently as a substrate. Does not function strictly as a SM synthase. Essential for viability of the pathogenic bloodstream stage of this human protozoan parasite and, consequently, can be considered as potential drug target.
Domains: PAP2_C (PF14360)

Associated metabolites
Diacylglycerol

Gene Ontology
Biological process: sphingolipid metabolic process
Cellular component: integral to membrane; Golgi membrane
Molecular function: sphingomyelin synthase activity; kinase activity

References
PMID 20457606, PMID 18699867